AMP biosynthesis via salvage pathway in Desulfovibrio desulfuricans (strain ATCC 27774 / DSM 6949 / MB)

Class: Purine metabolism

Sub-pathway: AMP from ADP
Step 1 of 1: Adenylate kinase, gene adk (Ddes_1956), UniProt B8J2T3, EC 2.7.4.3
  AMP + ATP = 2 ADP [RHEA:12973]
  Location: Cytoplasm
  Function: Catalyzes the reversible transfer of the terminal phosphate group between ATP and AMP. Plays an important role in cellular energy homeostasis and in adenine nucleotide metabolism.
  Evidence for the pathway: by sequence model
